EC 4.98.1.1: protoporphyrin ferrochelatase (BRENDA) (part 2 of 8)
Reaction: protoheme + 2 H+ = protoporphyrin + Fe2+

Reaction and mechanism:
- protoheme + 2 H+ = protoporphyrin + Fe2+ (catalytic model); Homo sapiens [Wu 2001]
- protoheme + 2 H+ = protoporphyrin + Fe2+ (mechanism); Mus musculus, Saccharomyces cerevisiae, Bacillus subtilis [Franco 2000, BRENDA reference 650118, Lecerof 2000]
- protoheme + 2 H+ = protoporphyrin + Fe2+ (mechanism: overview); Bacillus subtilis, Homo sapiens, Cereibacter sphaeroides, Mus musculus [Dailey 2000, Ferreira 1999]
- protoheme + 2 H+ = protoporphyrin + Fe2+ (structural model); Saccharomyces cerevisiae [Grzybowska 2002]
- protoheme + 2 H+ = protoporphyrin + Fe2+ mechanism; Mus musculus [Lu 2002]

Natural substrates and products:
- FECH can also catalyze the chelation between zinc and PpIX to produce zinc protoporphyrin IX (Zn-PpIX). FECH activity is estimated by the production of Zn-PpIX following the incubation of cell lysates with PpIX and zinc acetate; Homo sapiens [Mansi 2022]
- protoheme + H+ -> protoporphyrin + Fe2+; Cyanidioschyzon merolae [Watanabe 2013]
- protoheme + H+ <=> protoporphyrin + Fe2+; Sus scrofa [Chau 2010]
- protoporphyrin + Fe2+ -> protoheme + 2 H+; Saccharomyces cerevisiae, Homo sapiens, Sus scrofa [Lange 2004, Delaby 2009, Abril 2022, Abril 2021]
- protoporphyrin + Fe2+ -> protoheme + 2 H+ (ferrochelatase forms an oligomeric complex with mitoferrin-1 and Abcb10 to facilitate mitochondrial ferrous iron transfer for erythroid heme biosynthesis); Homo sapiens [Chen 2010]
- protoporphyrin + Fe2+ -> protoheme + H+; Plasmodium falciparum, Mus musculus, Homo sapiens, Bacillus subtilis, Synechocystis sp., Chironomus sp., Chlamydomonas reinhardtii, Chlamydomonas reinhardtii CC124, Neurospora crassa, Phycomyces blakesleeanus, Rhizopus arrhizus, Candida albicans, Cryptococcus neoformans, Phycomyces blakesleeanus NRRL1555, Rhizopus arrhizus RA 99-880, Neurospora crassa FGSC 4200, Cryptococcus neoformans JEC21 [Varadharajan 2004, Franco 2005, Shi 2006a, Najahi-Missaoui 2005, Kwon 2004, Ohgari 2005, Shi 2004, Sobotka 2005, Hansson 2006, Shipovskov 2005, Leung 2004, van Lis 2005, Idnurm 2010]
- protoporphyrin + Fe2+ <=> protoheme + H+ (the kcat of the forward reaction is about 11fold higher than the reverse reaction); Sus scrofa [Chau 2010]
- protoporphyrin + Zn2+ -> Zn-protoporphyrin + 2 H+; Sus scrofa [Abril 2022, Abril 2021]
- protoporphyrin + Zn2+ -> Zn2+-protoporphyrin + H+; Arabidopsis thaliana [Fan 2019]
- protoporphyrin IX + Fe2+ -> ? (final step of heme biosynthesis); Bos taurus, Saccharomyces cerevisiae, Cereibacter sphaeroides, Mus musculus, Gallus gallus, Xenopus laevis, Homo sapiens, Drosophila melanogaster, Bacillus subtilis, Escherichia coli [Taketani 1986, Camadro 1982, Dailey 1983, Dailey 1986b, Ferreira 1987, Day 1998, Lloyd 1996, Dailey 1994, Wang 1999, Hansson 1994, Jacobs 1998, Straka 1991, Hansson 1995, Sellers 1998, Sellers 1997, Nakahashi 1990, Blom 1990, Miyamoto 1994, Okuda 1994, Gora 1996]
- protoporphyrin IX + Fe2+ -> Fe-protoporphyrin IX + 2 H+; Homo sapiens, Synechocystis sp. PCC 6803 [Maio 2019, Pazdernik 2019]
- protoporphyrin IX + Fe2+ -> Fe2+-protoporphyrin IX + 2 H+; Arabidopsis thaliana [Fisher 2021]
- protoporphyrin IX + Fe2+ -> protoheme + 2 H+; Arabidopsis thaliana, Homo sapiens [Lemke 2021, Mansi 2022]
- protoporphyrin IX + Fe2+ -> protoheme IX + 2 H+; Homo sapiens, Escherichia coli, Bacillus subtilis, Rattus norvegicus, Thermus thermophilus, Sus scrofa, Saccharomyces cerevisiae, Arabidopsis thaliana, Synechocystis sp. [Amo 2009, Davidson 2009, Medlock 2009, Miyake 2009, Sudhamsu 2010, Asuru 2011, Hansson 2011, McIntyre 2011, Asuru 2012, Chau 2011, Wang 2013a, Wang 2013b, Scharfenberg 2015, Storm 2013]
- protoporphyrin IX + Fe2+ -> protoheme IX + 2 H+ (the enzymatic product protoheme IX is a well-known cofactor in a wide range of proteins); Bacillus subtilis [Hansson 2011]
- protoporphyrin IX + Zn2+ -> Zn-protoporphyrin IX + 2 H+; Homo sapiens [Mansi 2022]

Substrates and products:
- 2,4-disulfonic deuteroporphyrin, 2,4-bisglycol deuteroporphyrin; Bos taurus, Gallus gallus [Dailey 1983, Hanson 1984]
- ATP-binding cassette Abcb7 interacts with the enzyme and Abcb10 in G1E-ER4 cells during differentiation. Formation of a functional ABCB7/enzyme complex is required for enzyme stability and completion of heme synthesis; Homo sapiens [Maio 2019]
- FECH can also catalyze the chelation between zinc and PpIX to produce zinc protoporphyrin IX (Zn-PpIX); Homo sapiens [Mansi 2022]
- Zn-protoporphyrin (ZnPP) is quantified by fluorescence measurements as the product of the reaction due to its ability to emit fluorescence (unlike myoglobin and nitrosylmyoglobin) with excitation and emission peaks at around 420 nm and 590 nm, respectively; Sus scrofa [Abril 2021]
- ferric iron is not a substrate; Bacillus subtilis, Homo sapiens [Hunter 2011]
- frataxin binds at nanomolar affinity to the ferrochelatase and the iron-sulfur cluster assembly apparatus, monomeric frataxin interacts with the ferrochelatase dimer predominantly utilizing frataxins helical surface, including iron binding residues in the helix-1/strand-1 conserved acidic residue patch of the protein; Homo sapiens [Bencze 2007]
- in wild type and H207N mutant, addition of porphyrin yields a 1:1 complex with protein, in E287Q mutant addition is in in substoichiometric ratio with protein; Mus musculus [Franco 2000]
- metal substrates are Fe2+, Zn2+, Co2+; Homo sapiens [Dailey 2000]
- metal substrates are Fe2+, Zn2+, Cu2+, no substrate: Co2+, Fe3+; Bacillus subtilis [Dailey 2000]
- not: isoporphyrin; Bos taurus [Taketani 1982]
- overview on active site and substrate binding; Mus musculus [Ferreira 1999]
- the enzyme is highly specific for ferrous ion in vivo, however in vitro ferrochelatase catalyzes insertion of a remarkable variety of divalent metal ions into protoporphyrin and other closely related porphyrins; Bacillus subtilis, Homo sapiens [Hunter 2011]
- the enzyme is promiscuous in vitro and can insert Zn2+, Co2+, Cu2+, and Ni2+ into protoporphyrin IX in addition to the physiological substrate Fe2+, however, the insertion of metal ions other than Fe2+ occurs rarely in vivo; Bacillus subtilis [Hansson 2011]
- the inhibitory metal ion-binding site of ferrochelatase is composed of multiple residues but primarily defined by His-287 and Phe-283 and is crucial for optimal activity at low metal ion concentrations. This binding site may be important for ferrous iron acquisition and desolvation in vivo; Mus musculus [Hunter 2010]
- 2,4-bisacetal deuteroporphyrin + Fe2+ -> ?; Cereibacter sphaeroides [Dailey 1986b]
- 2,4-disulfonic deuteroporphyrin + Fe2+ -> ?; Cereibacter sphaeroides [Dailey 2000]
- Cd2+-protoporphyrin + H+ -> protoporphyrin + Cd2+ (poor substrate); Homo sapiens [Taketani 2007]
- Co2+-protoporphyrin + H+ -> protoporphyrin + Co2+; Homo sapiens [Taketani 2007]
- deuteroporphyrin + Fe2+ -> deuteroheme + 2 H+; Spinacia oleracea, Cereibacter sphaeroides, Rattus norvegicus, Bos taurus, Homo sapiens, Mus musculus, Saccharomyces cerevisiae [Jones 1968, Jones 1970b, Koller 1976, Taketani 1982, Dailey 1983, Camadro 1984, Sellers 1997, Lange 2004, Hoggins 2007]
- deuteroporphyrin + Mn2+ -> ? + H+ (in contrast to protoporphyrin IX, deuteroporphyrin lacks the vinyl groups at the 2- and 4-ring positions, and therefore, it is possible to structurally discriminate enzyme-bound (metallated) deuteroporphyrin from any possible heme (protoheme) carryover from the enzyme preparation); Homo sapiens [Medlock 2009]
- deuteroporphyrin + Ni2+ -> ? + H+ (the Ni-deuteroporphyrin structure is distinctly different from the Mn-deuteroporphyrin model, despite the only variation in enzyme preparation being the addition of either Ni or Mn); Homo sapiens [Medlock 2009]
- deuteroporphyrin IX + Fe2+ -> iron-deuteroporphyrin IX + H+; Cucumis sativus [Suzuki 2000]
- deuteroporphyrin IX + Zn2+ -> zinc-deuteroporphyrin IX + H+; Bacillus subtilis [Hansson 2006]
- deuteroporphyrin IX + Zn2+ -> Zn deuteroporphyrin IX + H+ (in vitro, zinc is the preferred substrate at all concentrations of porphyrin); Homo sapiens [Davidson 2009]
- deuteroporphyrin IX + Zn2+ -> Zn-deuteroporphyrin IX + H+; Mus musculus, Homo sapiens [Crooks 2010]
- Fe2+-2,4-bis-acetal deuteroporphyrin -> ?; Cereibacter sphaeroides [Dailey 1986a]
- Fe2+-2,4-diacetyldeuteroporphyrin -> ?; Bos taurus [Taketani 1982]
- Fe2+-2,4-disulfonate deuteroporphyrin -> ?; Cereibacter sphaeroides [Dailey 1986a]
- Fe2+-hematoporphyrin -> ?; Cereibacter sphaeroides, Bos taurus, Mus musculus, Homo sapiens [Jones 1970b, Taketani 1982, Sellers 1997]
- Fe2+-mesoporphyrin IX + H+ -> mesoporphyrin IX + Fe2+; Mus musculus [Taketani 2007]
- Fe2+-protoporphyrin + H+ -> protoporphyrin + Fe2+; Homo sapiens [Taketani 2007]
- hematoporphyrin + Fe2+ -> ?; Bos taurus [Taketani 1982]
- heme + Zn2+ -> Zn-protoporphyrin + H+; Sus scrofa [Chau 2010]
- hemin + H+ <=> mesoporphyrin IX + Zn2+; Sus scrofa [Chau 2010]
- hemoglobin + Zn2+ -> Zn-protoporphyrin + H+; Thermus thermophilus, Sus scrofa, Saccharomyces cerevisiae [Chau 2011]
- mesoporphyrin + Fe2+ -> mesoheme (pH 8.0); Mus musculus [Franco 2005]
- mesoporphyrin + Fe2+ -> mesoheme + H+; Spinacia oleracea, Lactuca sativa, Bos taurus, Homo sapiens, Mus musculus, Mycobacterium tuberculosis, Myxococcus xanthus, Bdellovibrio bacteriovorus [Jones 1968, King 1968, Taketani 1982, Dailey 1983, Camadro 1984, Sellers 1997, Nakahashi 1990, Shepherd 2006]
- mesoporphyrin + Zn2+ -> Zn-mesoporphyrin + 2 H+; Cyanidioschyzon merolae [Watanabe 2013]
- mesoporphyrin + Zn2+ -> Zn-mesoporphyrin + 2 H+ (37°C); Homo sapiens [Ohgari 2005]
- mesoporphyrin IX + Co2+ -> cobalt mesoporphyrin IX + 2 H+; Bos taurus, Homo sapiens [Taketani 1982, Medlock 2021]
- mesoporphyrin IX + Fe2+ -> ?; Homo sapiens, Thermus thermophilus, Sus scrofa, Saccharomyces cerevisiae [Asuru 2012, Chau 2011]
- mesoporphyrin IX + Fe2+ -> Fe-mesoporphyrin IX + 2 H+; Pseudomonas putida, Caulobacter vibrioides [Shepherd 2006]
- mesoporphyrin IX + Fe2+ -> Fe-mesoporphyrin IX + 2 H+ (activity measurements were perfomed with a second redox reaction with protoporphyrin IX / protoheme IX as product); Homo sapiens [Asuru 2011]
- mesoporphyrin IX + Fe2+ -> iron mesoporphyrin IX + 2 H+; Homo sapiens [Medlock 2021]
- mesoporphyrin IX + Fe2+ -> mesoheme + 2 H+; Rattus norvegicus, Myxococcus xanthus, Bdellovibrio bacteriovorus [Taketani 1981, Shepherd 2006]
- mesoporphyrin IX + ferrous ammonium sulfate -> mesoheme + ammonium sulfate (room temperature); Homo sapiens [Najahi-Missaoui 2005]
- mesoporphyrin IX + Zn2+ -> zinc mesoporphyrin IX + 2 H+; Bos taurus [Nakahashi 1990]
- mesoporphyrin IX + Zn2+ <=> Zn2+-mesoporphyrin + 2 H+; Sus scrofa [Chau 2010]
- myoglobin + Zn2+ -> Zn-protoporphyrin + H+; Thermus thermophilus, Sus scrofa, Saccharomyces cerevisiae [Chau 2011]
- N-methyl mesoporphyrin + Cu2+ -> ? (pH 7.4); Bacillus subtilis [Shipovskov 2005]
- N-methyl mesoporphyrin + Zn2+ -> ? (pH 7.4); Bacillus subtilis [Shipovskov 2005]
- porphyrin + metal ion -> metalloporphyrin; Bradyrhizobium japonicum [Frustaci 1992]
- porphyrin + metal ion -> metalloporphyrin (Co2+, Fe2+, Zn2+, Ni2+ or Mn2+); Rattus norvegicus, Cereibacter sphaeroides [Jones 1970a, Jones 1970b]
- porphyrin + metal ion -> metalloporphyrin (Fe2+, Zn2+, Co2+); Bos taurus [Taketani 1982]
- protoporphyrin + Cu2+ -> Cu2+-protoporphyrin + H+; Bacillus subtilis [Hansson 1994]
- protoporphyrin + Fe2+ -> protoheme + 2 H+; Spinacia oleracea, Lactuca sativa, Neurospora crassa, Rattus norvegicus, Saccharomyces cerevisiae, Cereibacter sphaeroides, Bos taurus, Hordeum vulgare, Gallus gallus, Novispirillum itersonii, Ovis aries, Homo sapiens, Xenopus laevis, Mus musculus, Drosophila melanogaster, Bacillus subtilis, Escherichia coli, Bradyrhizobium japonicum, Chironomidae, Vibrio vulnificus [Jones 1968, King 1968, Birkmayer 1969, Jones 1970a, Jones 1970b, Koller 1976, Taketani 1986, Little 1976, Tanaka 1976, Simpson 1977, Dailey 1977, Honeybourne 1979, Mailer 1980, Taketani 1981, Dailey 1982, Porra 1967, Camadro 1982, Taketani 1982, Dailey 1983, Camadro 1984, Day 1998, Lloyd 1996, Dailey 1994, Wang 1999, Hansson 1994]
- protoporphyrin + Fe2+ -> protoheme + 2 H+; further papers [Jacobs 1998, Straka 1991, Hansson 1995, Sellers 1998, Sellers 1997, Nakahashi 1990, Blom 1990, Miyamoto 1994, Okuda 1994, Gora 1996, Frustaci 1992, Leung 2001, Kim 2018]
- protoporphyrin + Zn2+ -> Zn2+-protoporphyrin + H+; Bacillus subtilis, Rattus norvegicus, Homo sapiens, Synechocystis sp. PCC 6803 [Hansson 1994, Jacobs 1998, Sellers 1997, Sobotka 2008]
- protoporphyrin IX + Co2+ -> ?; Bacillus subtilis [Hansson 2011]
- protoporphyrin IX + Co2+ -> Co2+-protoporphyrin + H+; Bacillus subtilis [Hansson 2011]
- protoporphyrin IX + Cu2+ -> ?; Bacillus subtilis [Hansson 2011]
- protoporphyrin IX + Cu2+ -> Cu2+-protoporphyrin + H+ (Cu2+ is a good substrate); Bacillus subtilis [Hansson 2011]
- protoporphyrin IX + Fe2+ -> ? (insertion of a metal ion into protoporphyrin IX by ferrochelatase occurs from a metal binding site represented by His183 and Glu264); Bacillus subtilis, Bacillus subtilis 168 [Hansson 2007]
- protoporphyrin IX + Fe2+ -> heme + 2 H+; Cucumis sativus [Suzuki 2000]
- protoporphyrin IX + Fe2+ -> protoheme + 2 H+; Bacillus subtilis, Arabidopsis thaliana [Shipovskov 2005, Armas 2019]
- protoporphyrin IX + Fe2+ -> protoheme + 2 H+ (pH 7.6, 30°C, unaerobic conditions); Bacillus subtilis [Kwon 2004]
- protoporphyrin IX + Fe2+ -> protoheme + 2 H+ (pH 8.0, 37°C); Chironomus sp. [Leung 2004]
- protoporphyrin IX + Fe2+ -> protoheme + 2 H+ (pH 8.1, 30°C); Mus musculus [Shi 2004]
- protoporphyrin IX + Fe2+ -> protoheme + 2 H+ (under strictly anaerobic conditions); Mus musculus [Shi 2006a]
- protoporphyrin IX + Fe2+ -> protoheme IX + 2 H+; Mus musculus, Oryza sativa Japonica Group, Bacillus subtilis, Homo sapiens, Mycobacterium tuberculosis [Hunter 2010, Kang 2010, Hunter 2011, Dailey 2015]
- protoporphyrin IX + Fe2+ -> protoheme IX + 2 H+ (enzyme undergoes significant changes in secondary structure during the catalytic cycle); Homo sapiens [Medlock 2007a]
- protoporphyrin IX + Fe2+ -> protoheme IX + 2 H+ (substrate is bound deep within an enclosed pocket); Homo sapiens [Medlock 2007b]
- protoporphyrin IX + FeCl3 -> protoheme + HCl (pH 7.5, 37°C); Plasmodium falciparum [Varadharajan 2004]
- protoporphyrin IX + Ni2+ -> ?; Rattus norvegicus [McIntyre 2011]
- protoporphyrin IX + Zn2+ -> ?; Bacillus subtilis, Synechocystis sp. [Hansson 2011, Storm 2013]
- protoporphyrin IX + Zn2+ -> Zn protoporphyrin IX (pH 7.4, room temperature); Bacillus subtilis [Hansson 2006]
- protoporphyrin IX + Zn2+ -> Zn-protoporphyrin + H+; Saccharomyces cerevisiae [Lange 2004]
- protoporphyrin IX + Zn2+ -> Zn-protoporphyrin IX; Mus musculus [Franco 2005]
- protoporphyrin IX + Zn2+ -> Zn-protoporphyrin IX (pH 8.0, 35°C); Synechocystis sp. [Sobotka 2005]
- protoporphyrin IX + Zn2+ -> Zn-protoporphyrin IX + H+; Synechocystis sp. [Sobotka 2011]

References:
[Jones 1968] Jones, O.T.G. Ferrochelatase of spinach chloroplasts (1968), Biochem. J., 107, 113-119.
[King 1968] King, R.F.G.J.; Page, E.R. Ferrochelatase of lettuce chloroplasts (1968), Biochem. J., 110, 45.
[Birkmayer 1969] Birkmayer, G.D.; Buecher, T. Ferrochelatase in wild-type and in cytoplasmatic mutants of Neurospora crassa (1969), FEBS Lett., 5, 28-30.
[Jones 1970a] Jones, M.S.; Jones, O.T.G. Properties of ferrochelatase in micro-organisms adapting to changes in growth conditions (1970), Biochem. J., 116(4), 19P.
[Jones 1970b] Jones, M.S.; Jones, O.T.G. Ferrochelatase of Rhodopseudomonas spheroides (1970), Biochem. J., 119, 453-462.
[Koller 1976] Koller, M.E.; Romslo, I.; Flatmark, T. Studies on the ferrochelatase activity of isolated rat liver mitochondria with special reference to the effect of oxidizable substrates and oxygen concentration (1976), Biochim. Biophys. Acta, 449, 480-490.
[Taketani 1986] Taketani, Sh.; Tanaka-Yoshioka, A.; Masaki, R.; Tashiro, Y.; Tokunaga, R. Association of ferrochelatase with Complex I in bovine heart mitochondria (1986), Biochim. Biophys. Acta, 883, 277-283.
[Little 1976] Little, H.N.; Jones, O.T.G. The subcellular localization and properties of the ferrochelatase of etiolated barley (1976), Biochem. J., 156, 309-314.
[Tanaka 1976] Tanaka, S.; Nagahama, S.; Takeshita, M.; Yoneyama, Y. Molecular weight estimation of protoheme ferro-lyase by radiation inactivation (1976), J. Biochem., 80, 1067-1071.
[Simpson 1977] Simpson, D.M.; Poulson, R. Effects of lipids on the activity of ferrochelatase (1977), Biochim. Biophys. Acta, 482, 461-469.
[Dailey 1977] Dailey, H.A. Purification and characterization of the membrane-bound ferrochelatase from Spirillum itersonii (1977), J. Bacteriol., 132, 302-307.
[Honeybourne 1979] Honeybourne, C.L.; Jackson, J.T.; Jones, O.T.G. The interaction of mitochondrial ferrochelatase with a range of porphyrin substrates (1979), FEBS Lett., 98, 207-210.
[Mailer 1980] Mailer, K.; Poulson, R. Ferrochelatase: isolation and purification via affinity chromatography (1980), Biochem. Biophys. Res. Commun., 96, 777-784.
[Taketani 1981] Taketani, Sh.; Tokunaga, R. Rat liver ferrochelatase. Purification, properties, and stimulation by fatty acids (1981), J. Biol. Chem., 256, 12748-12753.
[Dailey 1982] Dailey, H.A. Purification and characterization of membrane-bound ferrochelatase from Rhodopseudomonas sphaeroides (1982), J. Biol. Chem., 257, 14714-14718.
[Porra 1967] Porra, R.J.; Vitols, K.S.; Labbe, R.F.; Newton, N.A. Studies on ferrochelatase. The effects of thiols and other factors on the determination of activity (1967), Biochem. J., 104, 321-327.
[Camadro 1982] Camadro, J.M.; Labbe, P. Kinetic studies of ferrochelatase in yeast. Zinc or iron as competing substrates (1982), Biochim. Biophys. Acta, 707, 280-288.
[Taketani 1982] Taketani, S.; Tokunaga, R. Purification and substrate specificity of bovine liver-ferrochelatase (1982), Eur. J. Biochem., 127, 443-447.
[Dailey 1983] Dailey, H.A.; Fleming, J.E. Bovine ferrochelatase. Kinetic analysis of inhibition by N-methylprotoporphyrin, manganese, and heme (1983), J. Biol. Chem., 258, 11453-11459.
[Camadro 1984] Camadro, J.M.; Ibraham, N.G.; Levere, R.D. Kinetic studies of human liver ferrochelatase. Role of endogenous metals (1984), J. Biol. Chem., 259, 5678-5682.
[Hanson 1984] Hanson, J.W.; Dailey, H.A. Purification and characterization of chicken erythrocyte ferrochelatase (1984), Biochem. J., 222, 695-700.
[Dailey 1986a] Dailey, H.A.; Fleming, J.E.; Harbin, B.M. Ferrochelatase from Rhodopseudomonas sphaeroides: substrate specificity and role of sulfhydryl and arginyl residues (1986), J. Bacteriol., 165, 1-5.
[Dailey 1986b] Dailey, H.A. Purification and characterization of bacterial ferrochelatase (1986), Methods Enzymol., 123, 408-415.
[Ferreira 1987] Ferreira, G.C.; Dailey, H.A. Reconstitution of the two terminal enzymes of the heme biosynthetic pathway into phospholipid vesicles (1987), J. Biol. Chem., 262, 4407-4412.
[Day 1998] Day, A.L.; Parsons, B.M.; Dailey, H.A. Cloning and characterization of Gallus and Xenopus ferrochelatases: presence of the [2Fe-2S] cluster in nonmammalian ferrochelatase (1998), Arch. Biochem. Biophys., 359, 160-169.
[Lloyd 1996] Lloyd, S.G.; Franco, R.; Moura, J.J.G.; Moura, I.; Ferreira, G.C.; Huynh, B.H. Functional necessity and physiochemical characteristics of the [2FE-2S] cluster in mammalian ferrochelatase (1996), J. Am. Chem. Soc., 118, 9892-9900.
[Dailey 1994] Dailey, H.A.; Sellers, V.M.; Dailey, T.A. Mammalian ferrochelatase. Expression and characterization of normal and two human protoporphyric ferrochelatases (1994), J. Biol. Chem., 269, 390-395.
[Wang 1999] Wang, K.F.; Wu, C.K.; Sellers, V.M.; Rose, J.P.; Wang, B.C.; Dailey, H.A. Purification, crystallization and preliminary x-ray analysis of Drosophila melanogaster ferrochelatase (1999), Acta Crystallogr. Sect. D, 55, 1201-1203.
[Hansson 1994] Hansson, M.; Hederstedt, L. Purification and characterisation of a water-soluble ferrochelatase from Bacillus subtilis (1994), Eur. J. Biochem., 220, 201-208.
[Jacobs 1998] Jacobs, J.M.; Sinclair, P.R.; Sinclair, J.F.; Gorman, N.; Walton, H.S.; Wood, S.G.; Nichols, C. Formation of zinc protoporphyrin in cultured hepatocytes: effects of ferrochelatase inhibition, iron chelation or lead (1998), Toxicology, 125, 95-105.
[Straka 1991] Straka, J.G.; Hill, H.D.; Krikava, J.M.; Kools A.M.; Bloomer, J.R. Immunochemical studies of ferrochelatase protein: characterization of the normal and mutant protein in bovine and human protoporphyria (1991), Am. J. Hum. Genet., 48, 72-78.
[Hansson 1995] Hansson, M.; Al-Karadaghi, S. Purification, crystallization, and preliminary X-ray analysis of Bacillus subtilis ferrochelatase (1995), Proteins Struct. Funct. Genet., 23, 607-609.
[Sellers 1998] Sellers, V.M.; Wang, K.F.; Johnson, M.K.; Dailey, H.A. Evidence that the fourth ligand to the [2Fe-2S] cluster in animal ferrochelatase is a cysteine. Characterization of the enzyme from Drosophila melanogaster (1998), J. Biol. Chem., 273, 22311-22316.
[Sellers 1997] Sellers, V.M.; Dailey, H.A. Expression, purification, and characterization of recombinant mammalian ferrochelatase (1997), Methods Enzymol., 281, 378-387.
[Nakahashi 1990] Nakahashi, Y.; Taketani, S.; Sameshima, Y.; Tokunaga, R. Characterization of ferrochelatase in kidney and erythroleukemia cells (1990), Biochim. Biophys. Acta, 1037, 321-327.
[Blom 1990] Blom, C.; Klasen, E.C.; Van Steveninck, J. Different characteristics of ferrochelatase in cultured fibroblasts of erythropoietic protoporphyria patients and normal controls (1990), Biochim. Biophys. Acta, 1039, 339-342.
[Miyamoto 1994] Miyamoto, K.; Kanaya, S.; Morikawa, K.; Inokuchi, H. Overproduction, purification, and characterization of ferrochelatase from Escherichia coli (1994), J. Biochem., 115, 545-551.
[Okuda 1994] Okuda, M.; Kohno, H.; Furukawa, T.; Tokunaga, R.; Taketani, S. Overexpression in Escherichia coli, and one-step purification of the human recombinant ferrochelatase (1994), Biochim. Biophys. Acta, 1200, 123-128.
[Gora 1996] Gora, M.; Chacinska, A.; Rytka, F.; Labbe-Bois, R. Isolation and functional characterization of mutant ferrochelatases in Saccharomyces cerevisiae (1996), Biochimie, 78, 144-152.
[Frustaci 1992] Frustaci, J.M.; O'Brian, M.R. Characterization of a Bradyrhizobium japonicum ferrochelatase mutant and isolation of the hemH gene (1992), J. Bacteriol., 174, 4223-4229.
[Grzybowska 2002] Grzybowska, E.; Gora, M.; Plochocka, D.; Rytka, J. Saccharomyces cerevisiae ferrochelatase forms a homodimer (2002), Arch. Biochem. Biophys., 398, 170-178.
[Franco 2000] Franco, R.; Ma, J.G.; Lu, Y.; Ferreira, G.C.; Shelnutt, J.A. Porphyrin interactions with wild-type and mutant mouse ferrochelatase (2000), Biochemistry, 39, 2517-2529.
[BRENDA reference 650118] BRENDA reference 650118 
[Lu 2002] Lu, Y.; Sousa, A.; Franco, R.; Mangravita, A.; Ferreira, G.C.; Moura, I.; Shelnutt, J.A. Binding of protoporphyrin IX and metal derivatives to the active site of wild-type mouse ferrochelatase at low porphyrin-to-protein ratios (2002), Biochemistry, 41, 8253-8262.
[Dailey 2000] Dailey, H.A.; Dailey, T.A.; Wu, C.K.; Medlock, A.E.; Wang, K.F.; Rose, J.P.; Wang, B.C. Ferrochelatase at the millennium: structures, mechanisms and [2Fe-2S] clusters (2000), Cell. Mol. Life Sci., 57, 1909-1926.
[Ferreira 1999] Ferreira, G.C. Ferrochelatase (1999), Int. J. Biochem. Cell Biol., 31, 995-1000.
[Lecerof 2000] Lecerof, D.; Fodje, M.; Hansson, A.; Hansson, M.; Al-Karadaghi, S. Structural and mechanistic basis of porphyrin metallation by ferrochelatase (2000), J. Mol. Biol., 297, 221-232.
[Leung 2001] Leung, Y.K.; Ho, J.W. Purification and properties of ferrochelatase from Chironomidae larvae (2001), Mol. Cell. Biochem., 220, 161-167.
[Wu 2001] Wu, C.K.; Dailey, H.A.; Rose, J.P.; Burden, A.; Sellers, V.M.; Wang, B.C. The 2.0 A structure of human ferrochelatase, the terminal enzyme of heme biosynthesis (2001), Nat. Struct. Biol., 8, 156-160.
[Suzuki 2000] Suzuki, T.; Masuda, T.; Inokuchi, H.; Shimada, H.; Ohta, H.; Takamiya, K. Overexpression, enzymatic properties and tissue localization of a ferrochelatase of cucumber (2000), Plant Cell Physiol., 41, 192-199.
[Varadharajan 2004] Varadharajan, S.; Sagar, B.K.; Rangarajan, P.N.; Padmanaban, G. Localization of ferrochelatase in Plasmodium falciparum (2004), Biochem. J., 384, 429-436.
[Franco 2005] Franco, R.; Bai, G.; Prosinecki, V.; Abrunhosa, F.; Ferreira, G.C.; Bastos, M. Porphyrin-substrate binding to murine ferrochelatase: effect on the thermal stability of the enzyme (2005), Biochem. J., 386, 599-605.
[Shi 2006a] Shi, Z.; Franco, R.; Haddad, R.; Shelnutt, J.A.; Ferreira, G.C. The conserved active-site loop residues of ferrochelatase induce porphyrin conformational changes necessary for catalysis (2006), Biochemistry, 45, 2904-2912.
[Najahi-Missaoui 2005] Najahi-Missaoui, W.; Dailey, H.A. Production and characterization of erythropoietic protoporphyric heterodimeric ferrochelatases (2005), Blood, 106, 1098-1104.
[Kwon 2004] Kwon, S.J.; Petri, R.; DeBoer, A.L.; Schmidt-Dannert, C. A high-throughput screen for porphyrin metal chelatases: application to the directed evolution of ferrochelatases for metalloporphyrin biosynthesis (2004), ChemBioChem, 5, 1069-1074.
[Ohgari 2005] Ohgari, Y.; Sawamoto, M.; Yamamoto, M.; Kohno, H.; Taketani, S. Ferrochelatase consisting of wild-type and mutated subunits from patients with a dominant-inherited disease, erythropoietic protoporphyria, is an active but unstable dimer (2005), Hum. Mol. Genet., 14, 327-334.
[Shi 2004] Shi, Z.; Ferreira, G.C. Probing the active site loop motif of murine ferrochelatase by random mutagenesis (2004), J. Biol. Chem., 279, 19977-19986.
[Lange 2004] Lange, H.; Muhlenhoff, U.; Denzel, M.; Kispal, G.; Lill, R. The heme synthesis defect of mutants impaired in mitochondrial iron-sulfur protein biogenesis is caused by reversible inhibition of ferrochelatase (2004), J. Biol. Chem., 279, 29101-29108.
[Sobotka 2005] Sobotka, R.; Komenda, J.; Bumba, L.; Tichy, M. Photosystem II assembly in CP47 mutant of Synechocystis sp. PCC 6803 is dependent on the level of chlorophyll precursors regulated by ferrochelatase (2005), J. Biol. Chem., 280, 31595-31602.
[Hansson 2006] Hansson, M.D.; Lindstam, M.; Hansson, M. Crosstalk between metal ions in Bacillus subtilis ferrochelatase (2006), J. Biol. Inorg. Chem., 11, 325-333.
[Shipovskov 2005] Shipovskov, S.; Karlberg, T.; Fodje, M.; Hansson, M.D.; Ferreira, G.C.; Hansson, M.; Reimann, C.T.; Al-Karadaghi, S. Metallation of the transition-state inhibitor N-methyl mesoporphyrin by ferrochelatase: implications for the catalytic reaction mechanism (2005), J. Mol. Biol., 352, 1081-1090.
[Leung 2004] Leung, Y.K.; Wong, K.F.; Lee, H.K.; Ho, J.W. Cloning and characterization of chironomidae ferrochelatase: copper activation of the purified ferrochelatase (2004), Mol. Cell. Biochem., 262, 225-231.
[van Lis 2005] van Lis, R.; Atteia, A.; Nogaj, L.A.; Beale, S.I. Subcellular localization and light-regulated expression of protoporphyrinogen IX oxidase and ferrochelatase in Chlamydomonas reinhardtii (2005), Plant Physiol., 139, 1946-1958.
[Shepherd 2006] Shepherd, M.; Dailey, T.A.; Dailey, H.A. A new class of [2Fe-2S]-cluster-containing protoporphyrin (IX) ferrochelatases (2006), Biochem. J., 397, 47-52.
[Taketani 2007] Taketani, S.; Ishigaki, M.; Mizutani, A.; Uebayashi, M.; Numata, M.; Ohgari, Y.; Kitajima, S. Heme synthase (ferrochelatase) catalyzes the removal of iron from heme and demetalation of metalloporphyrins (2007), Biochemistry, 46, 15054-15061.
[Hoggins 2007] Hoggins, M.; Dailey, H.A.; Hunter, C.N.; Reid, J.D. Direct measurement of metal ion chelation in the active site of human ferrochelatase (2007), Biochemistry, 46, 8121-8127.
[Hansson 2007] Hansson, M.D.; Karlberg, T.; Rahardja, M.A.; Al-Karadaghi, S.; Hansson, M. Amino acid residues His183 and Glu264 in Bacillus subtilis ferrochelatase direct and facilitate the insertion of metal ion into protoporphyrin IX (2007), Biochemistry, 46, 87-94.
[Bencze 2007] Bencze, K.Z.; Yoon, T.; Millan-Pacheco, C.; Bradley, P.B.; Pastor, N.; Cowan, J.A.; Stemmler, T.L. Human frataxin: Iron and ferrochelatase binding surface (2007), Chem. Commun. (Camb. ), 18, 1798-1800.
[Sobotka 2008] Sobotka, R.; McLean, S.; Zuberova, M.; Hunter, C.N.; Tichy, M. The C-terminal extension of ferrochelatase is critical for enzyme activity and for functioning of the tetrapyrrole pathway in Synechocystis PCC 6803 (2008), J. Bacteriol., 6, 2086-2095.
[Medlock 2007a] Medlock, A.E.; Dailey, T.A.; Ross, T.A.; Dailey, H.A.; Lanzilotta, W.N. A pi-helix switch selective for porphyrin deprotonation and product release in human ferrochelatase (2007), J. Mol. Biol., 373, 1006-1016.
[Medlock 2007b] Medlock, A.; Swartz, L.; Dailey, T.A.; Dailey, H.A.; Lanzilotta, W.N. Substrate interactions with human ferrochelatase (2007), Proc. Natl. Acad. Sci. USA, 104, 1789-1793.
[Chen 2010] Chen, W.; Dailey, H.A.; Paw, B.H. Ferrochelatase forms an oligomeric complex with mitoferrin-1 and Abcb10 for erythroid heme biosynthesis (2010), Blood, 116, 628-630.
[Amo 2009] Amo, T.; Kawanishi, N.; Uchida, M.; Fujita, H.; Oyanagi, E.; Utsumi, T.; Ogino, T.; Inoue, K.; Shuin, T.; Utsumi, K.; Sasaki, J. Mechanism of cell death by 5-aminolevulinic acid-based photodynamic action and its enhancement by ferrochelatase inhibitors in human histiocytic lymphoma cell line U937 (2009), Cell Biochem. Funct., 27, 503-515.
[Delaby 2009] Delaby, C.; Lyoumi, S.; Ducamp, S.; Martin-Schmitt, C.; Gouya, L.; Deybach, J.C.; Beaumont, C.; Puy, H. Excessive erythrocyte PPIX influences the hematologic status and iron metabolism in patients with dominant erythropoietic protoporphyria (2009), Cell. Mol. Biol. (Noisy-le-grand), 55, 45-52.
[Davidson 2009] Davidson, R.E.; Chesters, C.J.; Reid, J.D. Metal ion selectivity and substrate inhibition in the metal ion chelation catalyzed by human ferrochelatase (2009), J. Biol. Chem., 284, 33795-33799.
[Medlock 2009] Medlock, A.E.; Carter, M.; Dailey, T.A.; Dailey, H.A.; Lanzilotta, W.N. Product release rather than chelation determines metal specificity for ferrochelatase (2009), J. Mol. Biol., 393, 308-319.
[Miyake 2009] Miyake, M.; Ishii, M.; Kawashima, K.; Kodama, T.; Sugano, K.; Fujimoto, K.; Hirao, Y. siRNA-mediated knockdown of the heme synthesis and degradation pathways: modulation of treatment effect of 5-aminolevulinic acid-based photodynamic therapy in urothelial cancer cell lines (2009), Photochem. Photobiol., 85, 1020-1027.
[Sudhamsu 2010] Sudhamsu, J.; Kabir, M.; Airola, M.V.; Patel, B.A.; Yeh, S.R.; Rousseau, D.L.; Crane, B.R. Co-expression of ferrochelatase allows for complete heme incorporation into recombinant proteins produced in E. coli (2010), Protein Expr. Purif., 73, 78-82.
[Chau 2010] Chau, T.T.; Ishigaki, M.; Kataoka, T.; Taketani, S. Porcine ferrochelatase: the relationship between iron-removal reaction and the conversion of heme to Zn-protoporphyrin (2010), Biosci. Biotechnol. Biochem., 74, 1415-1420.
[Crooks 2010] Crooks, D.; Ghosh, M.; Haller, R.; Tong, W.; Rouault, T. Posttranslational stability of the heme biosynthetic enzyme ferrochelatase is dependent on iron availability and intact iron-sulfur cluster assembly machinery (2010), Blood, 115, 860-869.
[Asuru 2011] Asuru, A.; Busenlehner, L. Analysis of human ferrochelatase iron binding via amide hydrogen/deuterium exchange mass spectrometry (2011), Int. J. Mass Spectrom., 302, 76-84.
[Hunter 2010] Hunter, G.; Ferreira, G. Identification and characterization of an inhibitory metal ion-binding site in ferrochelatase (2010), J. Biol. Chem., 285, 41836-41841.
[Hansson 2011] Hansson, M.D.; Karlberg, T.; Soederberg, C.A.; Rajan, S.; Warren, M.J.; Al-Karadaghi, S.; Rigby, S.E.; Hansson, M. Bacterial ferrochelatase turns human: Tyr13 determines the apparent metal specificity of Bacillus subtilis ferrochelatase (2011), J. Biol. Inorg. Chem., 16, 235-242.
[Kang 2010] Kang, K.; Lee, K.; Park, S.; Lee, S.; Kim, Y.; Back, K. Overexpression of rice ferrochelatase I and II leads to increased susceptibility to oxyfluorfen herbicide in transgenic rice (2010), J. Plant Biol., 53, 291-296.
[Hunter 2011] Hunter, G.A.; Al-Karadaghi, S.; Ferreira, G.C. Ferrochelatase: the convergence of the porphyrin biosynthesis and iron transport pathways (2011), J. Porphyr. Phthalocyanines, 15, 350-356.
[Idnurm 2010] Idnurm, A.; Heitman, J. Ferrochelatase is a conserved downstream target of the blue light-sensing White collar complex in fungi (2010), Microbiology, 156, 2393-2407.
[Sobotka 2011] Sobotka, R.; Tichy, M.; Wilde, A.; Hunter, C.N. Functional assignments for the carboxyl-terminal domains of the ferrochelatase from Synechocystis PCC 6803: the CAB domain plays a regulatory role, and region II is essential for catalysis (2011), Plant Physiol., 155, 1735-1747.
[McIntyre 2011] McIntyre, N.R.; Franco, R.; Shelnutt, J.A.; Ferreira, G.C. Nickel(II) chelatase variants directly evolved from murine ferrochelatase: porphyrin distortion and kinetic mechanism (2011), Biochemistry, 50, 1535-1544.
[Asuru 2012] Asuru, A.P.; An, M.; Busenlehner, L.S. Dissection of porphyrin-induced conformational dynamics in the heme biosynthesis enzyme ferrochelatase (2012), Biochemistry, 51, 7116-7127.
[Chau 2011] Chau, T.T.; Ishigaki, M.; Kataoka, T.; Taketani, S. Ferrochelatase catalyzes the formation of Zn-protoporphyrin of dry-cured ham via the conversion reaction from heme in meat (2011), J. Agric. Food Chem., 59, 12238-12245.
[Wang 2013a] Wang, Y.; Wu, J.; Ju, J.; Shen, Y. Investigation by MD simulation of the key residues related to substrate-binding and heme-release in human ferrochelatase (2013), J. Mol. Model., 19, 2509-2518.
[Wang 2013b] Wang, Y.; Shen, Y. Is it possible for Fe2+ to approach protoporphyrin IX from the side of Tyr-13 in Bacillus subtilis ferrochelatase? An answer from QM/MM study (2013), J. Mol. Model., 19, 963-971.
[Scharfenberg 2015] Scharfenberg, M.; Mittermayr, L.; Von Roepenack-Lahaye, E.; Schlicke, H.; Grimm, B.; Leister, D.; Kleine, T. Functional characterization of the two ferrochelatases in Arabidopsis thaliana (2015), Plant Cell Environ., 38, 280-98.
[Watanabe 2013] Watanabe, S.; Hanaoka, M.; Ohba, Y.; Ono, T.; Ohnuma, M.; Yoshikawa, H.; Taketani, S.; Tanaka, K. Mitochondrial localization of ferrochelatase in a red alga Cyanidioschyzon merolae (2013), Plant Cell Physiol., 54, 1289-1295.
[Storm 2013] Storm, P.; Tibiletti, T.; Hall, M.; Funk, C. Refolding and enzyme kinetic studies on the ferrochelatase of the cyanobacterium Synechocystis sp. PCC 6803 (2013), PLoS ONE, 8, e55569.
[Dailey 2015] Dailey, H.A.; Gerdes, S.; Dailey, T.A.; Burch, J.S.; Phillips, J.D. Noncanonical coproporphyrin-dependent bacterial heme biosynthesis pathway that does not use protoporphyrin (2015), Proc. Natl. Acad. Sci. USA, 112, 2210-2215.
[Kim 2018] Kim, H.; Kim, H.; Lee, J.K. Biochemical characterization of protoporphyrinogen dehydrogenase and protoporphyrin ferrochelatase of Vibrio vulnificus and the critical complex formation between these enzymes (2018), Biochim. Biophys. Acta, 1862, 2674-2687 .
[Armas 2019] Armas, A.; Balparda, M.; Terenzi, A.; Busi, M.; Pagani, M.; Gomez-Casati, D. Ferrochelatase activity of plant frataxin (2019), Biochimie, 156, 118-122 .
[Medlock 2021] Medlock, A.E.; Najahi-Missaoui, W.; Shiferaw, M.T.; Albetel, A.N.; Lanzilotta, W.N.; Dailey, H.A. Insight into the function of active site residues in the catalytic mechanism of human ferrochelatase (2021), Biochem. J., 478, 3239-3252 .
[Lemke 2021] Lemke, M.D.; Fisher, K.E.; Kozlowska, M.A.; Tano, D.W.; Woodson, J.D. The core autophagy machinery is not required for chloroplast singlet oxygen-mediated cell death in the Arabidopsis thaliana plastid ferrochelatase two mutant (2021), BMC Plant Biol., 21, 342 .
[Maio 2019] Maio, N.; Kim, K.S.; Holmes-Hampton, G.; Singh, A.; Rouault, T.A. Dimeric ferrochelatase bridges ABCB7 and ABCB10 homodimers in an architecturally defined molecular complex required for heme biosynthesis (2019), Haematologica, 104, 1756-1767 .
[Pazdernik 2019] Pazdernik, M.; Mares, J.; Pilny, J.; Sobotka, R. The antenna-like domain of the cyanobacterial ferrochelatase can bind chlorophyll and carotenoids in an energy-dissipative configuration (2019), J. Biol. Chem., 294, 11131-11143 .
[Fan 2019] Fan, T.; Roling, L.; Meiers, A.; Brings, L.; Ortega-Rodes, P.; Hedtke, B.; Grimm, B. Complementation studies of the Arabidopsis fc1 mutant substantiate essential functions of ferrochelatase 1 during embryogenesis and salt stress (2019), Plant Cell Environ., 42, 618-632 .
[Fisher 2021] Fisher, K.E.; Krishnamoorthy, P.; Joens, M.S.; Chory, J.; Fitzpatrick, J.A.J.; Woodson, J.D. Singlet oxygen leads to structural changes to chloroplasts during their degradation in the Arabidopsis thaliana plastid ferrochelatase two mutant (2021), Plant Cell Physiol., 2021, pcab167 .
[Abril 2022] Abril, B.; Sanchez-Torres, E.; Bou, R.; Benedito, J.; Garcia-Perez, J. Influence of pork liver drying on ferrochelatase activity for zinc protoporphyrin formation (2022), LWT-Food Sci. Technol., 171, 114128.
[Mansi 2022] Mansi, M.; Howley, R.; Chen, B. Methods to measure the inhibition of ABCG2 transporter and ferrochelatase activity to enhance aminolevulinic acid-protoporphyrin IX fluorescence-guided tumor detection and resection (2022), Methods Mol. Biol., 2394, 823-835.
[Abril 2021] Abril, B.; Sanchez-Torres, E.A.; Bou, R.; Garcia-Perez, J.V.; Benedito, J. Ultrasound intensification of ferrochelatase extraction from pork liver as a strategy to improve ZINC-protoporphyrin formation (2021), Ultrason. Sonochem., 78, 105703.